SynGO synapse annotation of Nlgn2
GO-CAM causal activity model. Organism: Mus musculus.
Rationale: Fig.1: "Neuroligins Interact with Gephyrin" Fig.2: "The Interaction of NL2 with Gephyrin Promotes Coclustering in Neurons" Fig.4: "NL2 Is Required for Proper GABAergic and Glycinergic but Not Glutamatergic Transmission in the Brainstem" Fig.5: "NL2-/- Neurons in Culture Display Deficits in Postsynaptic Targeting of Gephyrin at Perisomatic Synapses" Fig.6: "GABAergic Transmission and Postsynaptic Differentiation Are Perturbed at Perisomatic Synapses in the Hippocampus of NL2-/- Mice". Experimental description: - Overexpressed NLGN2; neuroligin 2 is of rat species; "The GST-NL2CD construct was created by subcloning the rat NL2 cytoplasmic domain sequence into vector pGEX-4T1" - "Hippocampal neurons were prepared from P0 NL2-/- mice...." - "Immunolabeling of Brain Sections: Eight-week-old male NL2-/- and NL2+/+ ..." - "Electrophysiological Recordings: All electrophysiological analyses were performed on brainstem neurons or CA1 pyramidal neurons of mice "

Annotated activities:
1. activity of Nlgn2 [cell-based assay, confocal microscopy, direct assay, immunodetection assay, knockout, over expression analysis, patch-clamp recording: PMID 19755106]
   part of: postsynaptic specialization assembly (occurs in glycinergic synapse (part of brainstem)) [PMID 19755106]

2. activity of Nlgn2 [cell-based assay, confocal microscopy, direct assay, immunodetection assay, knockout, over expression analysis, patch-clamp recording: PMID 19755106]
   part of: postsynaptic specialization assembly (occurs in GABA-ergic synapse (part of hippocampal formation)) [PMID 19755106]

3. activity of Nlgn2 [cell-based assay, confocal microscopy, direct assay, immunodetection assay, knockout, over expression analysis, patch-clamp recording: PMID 19755106]
   part of: postsynaptic specialization assembly (occurs in GABA-ergic synapse (part of brainstem)) [PMID 19755106]

Gene products: Nlgn2